References for The Ubiquitin-related Protein Degradation (UPD) Family (TC 8.A.52)
============================================================

Du, Q., X. Wu, K. Ma, W. Liu, P. Liu, T. Hayashi, K. Mizuno, S. Hattori, H. Fujisaki, and T. Ikejima. (2023). Silibinin alleviates ferroptosis of rat islet β cell INS-1 induced by the treatment with palmitic acid and high glucose through enhancing PINK1/parkin-mediated mitophagy. Arch Biochem Biophys 109644. [Epub: Ahead of Print]
Grimaldo, L., A. Sandoval, P. Duran, L. Gómez Flores-Ramos, and R. Felix. (2022). The ubiquitin E3 ligase Parkin regulates neuronal Ca1.3 channel functional expression. J Neurophysiol 128: 1555-1564.
Kopanic, J.L., B. Schlingmann, M. Koval, A.F. Lau, P.L. Sorgen, and V.F. Su. (2015). Degradation of gap junction connexins is regulated by the interaction with Cx43-interacting protein of 75 kDa (CIP75). Biochem. J. 466: 571-585.